Reaction: GMP (MNXM1101285) + diphosphate (MNXM11) + H(+) (MNXM1) = GTP (MNXM1103553) + H2O (WATER)
Mass and charge balanced.
Compounds:
- GMP (MNXM1101285; chebi:58115), C10H12N5O8P, charge -2, SMILES NC1=NC2=C(N=CN2[C@@H]2O[C@H](COP(=O)([O-])[O-])[C@@H](O)[C@H]2O)C(=O)N1
- diphosphate (MNXM11; chebi:33019), HO7P2, charge -3, SMILES [H]OP(=O)([O-])OP(=O)([O-])[O-]
- H(+) (MNXM1; mnx:PROTON), H, charge 1, SMILES [H+]
- GTP (MNXM1103553; chebi:37565), C10H12N5O14P3, charge -4, SMILES NC1=NC2=C(N=CN2[C@@H]2O[C@H](COP(=O)([O-])OP(=O)([O-])OP(=O)([O-])[O-])[C@@H](O)[C@H]2O)C(=O)N1
- H2O (WATER; mnx:WATER), H2O, charge 0, SMILES [H]O[H]

The same reaction in each source database:
- BiGG: GMP C10H12N5O8P + H+ + Diphosphate = GTP C10H12N5O14P3 + H2O H2O
- BiGG: GMP C10H12N5O8P + Diphosphate = GTP C10H12N5O14P3 + H2O H2O
- KEGG: GTP + H2O <=> GMP + Diphosphate
- MetaCyc: GTP + H2O => GMP + diphosphate + H+
- Rhea: GTP + H2O = GMP + diphosphate + H(+)
- SABIO-RK: H2O + GTP = Diphosphate + GMP
- ModelSEED: H2O + GTP = PPi + 2 H+ + GMP
- VMH: Water + GTP => h + Diphosphate + GMP

Names: Nucleoside triphosphate pyrophosphorylase (gtp); GTP diphosphohydrolase (diphosphate-forming); guanosine 5'-triphosphate pyrophosphohydrolase; GTP diphosphohydrolase (diphosphate-forming);; Guanosine 5'-triphosphate pyrophosphohydrolase; R00426; gtp pyrophosphorylase; nucleoside-triphosphate diphosphatase; nucleoside-triphosphate diphosphohydrolase; nucleoside-triphosphate pyrophosphatase; rxn574_g; GTP cyclohydrolase II; 8-oxo-dGTP diphosphatase; ATP diphosphatase; nucleotide diphosphatase
EC numbers: 3.5.4.25 (GTP cyclohydrolase II); 3.6.1; 3.6.1.-; 3.6.1.19 (Transferred entry: 3.6.1.9); 3.6.1.55 (8-oxo-dGTP diphosphatase); 3.6.1.8 (ATP diphosphatase); 3.6.1.9 (nucleotide diphosphatase)
Source identifiers: BiGG NTPP2, BiGG NTPP2_1, KEGG R00426, MetaCyc RXN-14140, Rhea 29391, SABIO-RK 301, ModelSEED rxn00301, ModelSEED rxn33568, VMH r0119
MetaNetX MNXR188543
